Pathway: L-proline biosynthesis
Organism: Clostridium perfringens (strain 13 / Type A)

Class: Amino-acid biosynthesis

Sub-pathway: L-glutamate 5-semialdehyde from L-glutamate
Step 1 of 2: Glutamate 5-kinase, gene proB (CPE2579), UniProt Q8XHA6, EC 2.7.2.11
  L-glutamate + ATP = L-glutamyl 5-phosphate + ADP [RHEA:14877]
  Location: Cytoplasm
  Evidence for the pathway: by sequence model
Step 2 of 2: Gamma-glutamyl phosphate reductase, gene proA (CPE2578), UniProt Q8XHA7, EC 1.2.1.41
  L-glutamate 5-semialdehyde + phosphate + NADP(+) = L-glutamyl 5-phosphate + NADPH + H(+) [RHEA:19541]
  Location: Cytoplasm
  Function: Catalyzes the NADPH-dependent reduction of L-glutamate 5-phosphate into L-glutamate 5-semialdehyde and phosphate. The product spontaneously undergoes cyclization to form 1-pyrroline-5-carboxylate.
  Evidence for the pathway: by sequence model
